# Carnitine Catabolism to Glycine Betaine (PWYB-96)

Organism: Pseudomonas aeruginosa PAO1
Source: PAMDB

## Reactions of these enzymes among the pathway's metabolites
1. 3-dehydrocarnitine => 3-dehydrocarnitine CoA; enzyme: DhcB, dehydrocarnitine CoA transferase, subunit B (dhcB)

## Proteins
CdhA, Carnitine dehydrogenase (cdhA, PA5386); DhcA, dehydrocarnitine CoA transferase, subunit A (dhcA, PA1999); Acetyl-CoA acetyltransferase (atoB, PA2001); DhcB, dehydrocarnitine CoA transferase, subunit B (dhcB, PA2000); CdhB, Carnitine dehydrogenase-related gene B (cdhB, PA5385)

## Metabolites
Hydrogen ion; NADH; NAD+; coenzyme A; acetyl-CoA; glycine betaine; L-carnitine; 3-dehydrocarnitine; glycine betaine CoA; 3-dehydrocarnitine CoA